5 reactions in ModelSEED biochemistry, ordered through shared intermediates.

1. rxn18941 | exo-(1->4)-alpha-D-glucan lyase | Alpha-D-Glucans <=> beta-D-Glucose + 1,5-Anhydro-D-fructose | EC 4.2.2.13
2. rxn16540 | 1,5-anhydro-D-fructose hydro-lyase (ascopyrone-M-forming) | 1,5-Anhydro-D-fructose => H2O + 1,5-Anhydro-4-deoxy-D-glycero-hex-3-en-2-ulose | EC 4.2.1.110, 4.2.1.111; dG'0 -11.0 +/- 0.5 kcal/mol (eQuilibrator)
3. rxn16541 | R09695 | 1,5-Anhydro-4-deoxy-D-glycero-hex-3-en-2-ulose <=> 2-Hydroxy-2-(hydroxymethyl)-2H-pyran-3(6H)-one | EC 4.2.1.110, 4.2.1.111
4. rxn44559 | unnamed reaction | 1-4-alpha-D-Glucan <=> D-Glucose + 1,5-Anhydro-D-fructose
5. rxn16551 | 1,5-anhydro-4-deoxy-D-glycero-hex-3-en-2-ulose Delta3-Delta1-isomerase | 1,5-Anhydro-4-deoxy-D-glycero-hex-3-en-2-ulose <=> 1,5-Anhydro-4-deoxy-D-glycero-hex-1-en-3-ulose | EC 5.3.2.7, 5.3.3.15; dG'0 0.0 +/- 0.0 kcal/mol (eQuilibrator)

These steps belong to the MetaCyc pathway glycogen degradation III (via anhydrofructose).
Classes: Glycogen Degradation; Polysaccharide Degradation; Polymeric Compound Degradation; Carbohydrate Degradation; Degradation/Utilization/Assimilation